Pathway: sucrose biosynthesis
Organism: Nicotiana tabacum (Common tobacco)

Class: Glycan biosynthesis

Sub-pathway: sucrose from D-fructose 6-phosphate and UDP-alpha-D-glucose
Step 2 of 2: Sucrose-phosphatase 1, gene SPP1, UniProt Q5IH14, EC 3.1.3.24
  sucrose 6(F)-phosphate + H2O = sucrose + phosphate [RHEA:19289]
  Cofactors: Mg(2+)
  Regulation: Inhibited by EDTA.
  Function: Catalyzes the final step of sucrose synthesis.
Step 2 of 2: Sucrose-phosphatase 2, gene SPP2, UniProt Q5IH13, EC 3.1.3.24
  sucrose 6(F)-phosphate + H2O = sucrose + phosphate [RHEA:19289]
  Cofactors: Mg(2+)
  Regulation: Inhibited by EDTA.
